MNXR203161: reaction in the MetaNetX namespace

Reaction: reduced [NADPH--hemoprotein reductase] (MNXM1090405) + (21S)-21-acetoxyl-apo-melianone (MNXM1411688) + O2 (MNXM735438) = oxidized [NADPH--hemoprotein reductase] (MNXM1090406) + luvungin A (MNXM1411702) + H2O (WATER)
Not balanced or not checked.
Compounds:
- reduced [NADPH--hemoprotein reductase] (MNXM1090405; rheaG:11964)
- (21S)-21-acetoxyl-apo-melianone (MNXM1411688; chebi:231456), C32H48O6, charge 0, SMILES CC(=O)O[C@@H]1O[C@@H]([C@@H]2OC2(C)C)C[C@H]1[C@@H]1CC=C2[C@]3(C)[C@H](O)C[C@H]4C(C)(C)C(=O)CC[C@]4(C)[C@H]3CC[C@]21C
- O2 (MNXM735438; chebi:15379), O2, charge 0, SMILES O=O
- oxidized [NADPH--hemoprotein reductase] (MNXM1090406; rheaG:11965)
- luvungin A (MNXM1411702; chebi:231475), C32H48O7, charge 0, SMILES CC(=O)O[C@@H]1O[C@@H]([C@@H]2OC2(C)C)C[C@H]1[C@@H]1CC=C2[C@]3(C)[C@H](O)C[C@H]4C(C)(C)OC(=O)CC[C@]4(C)[C@H]3CC[C@]21C
- H2O (WATER; mnx:WATER), H2O, charge 0, SMILES [H]O[H]

The same reaction in each source database:
- Rhea 80311: (21S)-21-acetoxyl-apo-melianone + reduced [NADPH--hemoprotein reductase] + O2 = luvungin A + oxidized [NADPH--hemoprotein reductase] + H2O + H(+)
